DNA repair pathways and cancer
Tumor predisposition and cancer syndromes as models to study gene X environment interactions. Michele Carbone, et al. Nat Rev Cancer. ;20(9):533-549. PMC8104546, F1

(A) The DNA damage response is activated by DNA damage sensors that include the MRE11–RAD50–NBS1 (MRN) complex and the Ku heterodimer, which detect DNA double-strand breaks. The replication protein A (RPA) heterotrimer engages exposed regions of single stranded DNA. These sensors recruit the transducing kinases ataxia telangiectasia mutated (ATM) (through the MRN complex), DNA-dependent protein kinase catalytic subunit (DNA-PKcs) (through the Ku heterodimer), and ataxia telangiectasia and Rad3-related protein (ATR) (through RPA), which in turn phosphorylate a broad spectrum of mediators and effectors. Ultimately the DNA damage response promotes survival at the cellular level and homeostasis and tumor suppression at the organismal level.(B) Depicted are DNA lesions that can promote cancer development. Mismatch repair (MMR) corrects mismatched base pairs (lesion 1). Base excision repair (BER) removes chemically damaged bases (lesion 2), repairs abasic sites (a location in DNA that has neither a purine nor a pyrimidine base due to DNA damage) (lesion 3) and repairs DNA nicks (where there is no phosphodiester bond between adjacent nucleotides of one strand) (lesion 7). Nucleotide excision repair (NER) is required for the removal of cyclobutane pyrimidine dimers (lesion 4) and 6–4 photoproducts (not shown) arising from exposure to ultraviolet (UV) light. NER and BER, along with alkyl transferases are responsible for removal of damaged bases and bulky adducts (lesion 5). The Fanconi anemia (FA) pathway removes intra-strand cross links (lesion 6). DNA double strand breaks can cause pathogenic DNA rearrangements, and are repaired by non-homologous end joining (NHEJ) and homologous recombination (HR) pathways (lesion 8). The reader is directed to a comprehensive review.

Text mining of the figure suggests these Mus musculus genes: Atr, Atm, ti
